MNXR206819: reaction in the MetaNetX namespace

Reaction: diphosphate + R total Coenzyme A + AMP = R total + ATP + CoA
Not balanced or not checked.

The same reaction in each source database:
- VMH R_group_phosphotase_1: ATP + Coenzyme A + R total => AMP + Diphosphate + R total Coenzyme A
